Reaction: acetyl-CoA + (3S)-3-hydroxyadipyl-CoA = 2-[(1R,6S)-1,6-dihydroxycyclohexa-2,4-dien-1-yl]acetyl-coA + CoA + 2 H2O
Not balanced or not checked.
Compounds:
- acetyl-CoA (MNXM1104266; chebi:57288), C23H34N7O17P3S, charge -4, SMILES CC(=O)SCCNC(=O)CCNC(=O)[C@H](O)C(C)(C)COP(=O)([O-])OP(=O)([O-])OC[C@H]1O[C@@H](N2C=NC3=C2N=CN=C3N)[C@H](O)[C@@H]1OP(=O)([O-])[O-]
- (3S)-3-hydroxyadipyl-CoA (MNXM1363951; chebi:132183), C27H39N7O20P3S, charge -5, SMILES CC(C)(COP(=O)([O-])OP(=O)([O-])OC[C@H]1O[C@@H](N2C=NC3=C2N=CN=C3N)[C@H](O)[C@@H]1OP(=O)([O-])[O-])[C@@H](O)C(=O)NCCC(=O)NCCSC(=O)C[C@@H](O)CCC(=O)[O-]
- 2-[(1R,6S)-1,6-dihydroxycyclohexa-2,4-dien-1-yl]acetyl-coA (MNXM14168; metacycM:CIS-DIHYDRODIOL-DERIV-PHEAC), C29H40N7O19P3S, charge -4, SMILES CC(C)(COP(=O)([O-])OP(=O)([O-])OC[C@H]1O[C@@H](N2C=NC3=C2N=CN=C3N)[C@H](O)[C@@H]1OP(=O)([O-])[O-])[C@@H](O)C(=O)NCCC(=O)NCCSC(=O)C[C@@]1(O)C=CC=C[C@@H]1O
- CoA (MNXM727276; chebi:57287), C21H32N7O16P3S, charge -4, SMILES CC(C)(COP(=O)([O-])OP(=O)([O-])OC[C@H]1O[C@@H](N2C=NC3=C2N=CN=C3N)[C@H](O)[C@@H]1OP(=O)([O-])[O-])[C@@H](O)C(=O)NCCC(=O)NCCS
- H2O (WATER; mnx:WATER), H2O, charge 0, SMILES [H]O[H]

The same reaction in each source database:
- ModelSEED: 2 H2O + CoA + 2-[(1R,6S)-1,6-dihydroxycyclohexa-2,4-dien-1-yl]acetyl-coA = Acetyl-CoA + 3 H+ + (3S)-3-Hydroxyadipyl-CoA

Names: RXN0-2043.c

Source identifiers: ModelSEED rxn26003
MetaNetX MNXR177630
